Regulon: CST6 regulon
Organism: Saccharomyces cerevisiae S288c
Source: YEASTRACT+
Targets: 2971 genes: 79 with DNA binding evidence, 2924 with expression evidence, 32 with both
Sign: positive means that the factor raises the gene's expression
Systematic name: YIL036W
Product: Cst6p

Chip-on-chip (direct evidence; Harbison 2004, PMID 15343339). Strain S288c. Condition: YPD medium; mid-log phase. Genes bound (26):
CMD1, ALG1, POP7, PEX32, ROT2, MRPS5, YDL096C, PMT5, ENA2, OCA6, DOS2, VPS74, FRQ1, YER189W, YRF1-2, YFH7, KSS1, MAL11, YHL037C, MUP3, ATG7, COY1, YKL177W, UTP30, KAR5,
STO1

ChIP-exo (direct evidence; Liu 2016, PMID 27143390). Strain S288c. Condition: Minimal medium with glucose as carbon source. Genes bound (7):
CSS2, SOK2, SPO20, BCL1, YNL034W, YGL007C-A, YAR010C

ChIP-exo (direct evidence; Liu 2016, PMID 27143390). Strain S288c. Condition: Minimal medium with ethanol as carbon source. Genes bound (46):
SIR4, APT2, YDR442W, ANP1, HYP2, YFL064C, YFL063W, YFL051C, MDJ1, HSP12, HXK1, TPO2, CBF2, FSH1, NCA3, ASF1, RPS4A, YJR146W, FAT3, HAP4, YKR040C, UTH1, PCK1, YLR108C, MIN4,
YAP1, GID8, GAT2, YNL179C, IDH1, TIM23, ENV9, SRL1, YOR302W, FAA1, GIP3, ISU1, ALD6, SKS1, RMI1, YPR063C, COR1, ECM13, YIR018C-A, YOR316C-A, SPO24

lacZ - wt vs TF mutant (indirect evidence; Spode 2002, PMID 12051917). Strain S288c. Genes negatively regulated (1):
COS8

Microarray analysis - wt vs TF mutant (indirect evidence; Reimand 2010, PMID 20385592). Strain S288c. Condition: YPD medium; mid-log phase. Genes positively regulated (5):
BBC1, YAL034C-B, YDR034C-D, YGR161C-D, YDR210C-D

Microarray analysis - wt vs TF mutant (indirect evidence; Reimand 2010, PMID 20385592). Strain S288c. Condition: YPD medium; mid-log phase. Genes negatively regulated (1):
YML012C-A

RT-PCR - wt vs TF mutant (indirect evidence; Liu 2016, PMID 27143390). Strain S288c. Condition: Minimal medium with ethanol as carbon source. Genes positively regulated (8):
YAP6, PYC1, PHD1, AHP1, HAP1, NCE103, ACC1, ROX1

RT-PCR - wt vs TF mutant (indirect evidence; Liu 2016, PMID 27143390). Strain S288c. Condition: Minimal medium with ethanol as carbon source. Genes negatively regulated (1):
RPS3

Beta-gal - wt vs TF mutant (indirect evidence; PMID 40816512). Strain BY4743. Condition: YPD medium. Genes positively regulated (1):
CMK2

Beta-gal - wt vs TF mutant (indirect evidence; PMID 40816512). Strain BY4743. Condition: YPD medium + 0.2M CaCl2 (calcium stress). Genes positively regulated (1):
CMK2

Microarray analysis - wt vs TF mutant (indirect evidence; Chua 2006, PMID 16880382). Condition: Cells grown in synthetic medium supplemented with 2% dextrose. Genes positively regulated (140):
SEO1, TIM12, FES1, AIM3, CBP6, YSW1, TBS1, YPT10, MAL33, MAL32, VBA3, GID7, LSB5, STE50, MRPL32, DFP3, MAK31, FIG2, YCR090C, MSH3, HMRA1, YCR101C, YDL241W, BRE4, PTP1,
TIM22, CDC36, OSH2, MED2, DAD1, YDR042C, STN1, MRX16, PEX7, TAF12, SEC1, CSN9, COX20, MGP12, SEM1, BCS1, DIT1, RPB7, DYN2, ECM11, UGO1, JIP4, DIG2, PAC11, PKH1,
MZM1, VPS3, SDH7, GTT3, ERG28, PET117, CEM1, MAG1, SPT2, AGP3, MIL1, SMX2, LOC1, RRT5, RPL29, ADH4, ZRT1, SAP4, SGF73, DPC29, MRPL25, TIM10, FMC1, CST6, RPL39,
LSM8, PET191, MNN14, YUH1, IBA57, MIA40, ZRT3, SRP21, MDM35, YKR015C, MMP1, COX17, ZRT2, QRI5, RPS29A, BLS1, ORC1, MRPL39, LSM7, CSS3, ZPS1, YOL014W, AHC1, YPL277C, BBP1,
MRX4, DBP1, HOS3, GDE1, PNG1, YPL071C, LGE1, RAD1, CTF19, MRPS16, MRX21, TOM5, ACS1, SAW1, CCR4, DEP1, MDM10, DFP1, DFP2, MST28, SWH1, YAR061W, MIX23, BRN1, TEL1,
HOI1, CMC2, YBL044W, APL3, SHE1, PDR3, UGA2, DSF2, GAL10, GIP1, REB1, YBR062C, RDH54, ECM8, IRC18

Microarray analysis - wt vs TF overexpression (indirect evidence; Chua 2006, PMID 16880382). Condition: Cells grown in selective medium supplemented with 2% raffinose before induction with 2% galactose for 3 h. Genes positively regulated (241):
SEO1, YAL065C, VID24, ADH5, YPC1, MED8, YBR197C, SWC5, YBR284W, HAB1, VBA2, SUL1, PHO89, YCL068C, SRO9, FUS1, FRM2, PET18, PER1, TAH1, MPH2, HBT1, MRX19, UGA3, NRP1,
COP1, PPH21, VCX1, GPM2, SLX5, NHP10, ENA2, ECM18, RVB1, CRF1, RKM4, GCN2, HIM1, YPR1, DXO1, URH1, APT2, SSN2, SPS1, APA2, FDC1, IRC4, FRD1, UTR5, YEA6,
YAT2, YER039C-A, TPA1, FCY21, FCY22, GPP2, ICL1, ALD5, PMD1, YER138W-A, SPI1, THI5, AAD6, HSP12, AUA1, ROG3, ULI1, KAP114, TPN1, STR3, ATG1, AIM14, AMS1, ITC1, PYC1,
PRM8, NQM1, YGR045C, TFC4, FMP48, VHT1, GID10, YGR067C, CTT1, ECL1, PTI1, RTS3, TDH3, SNG1, ENO1, IMA1, MAL13, VMR1, WSC4, RRM3, ERC1, INM1, YHK8, FSH1, HXT5,
PEX28, YHR214W, PHO12, SUC2, OM45, QDR2, PRM5, GPP1, PRM2, CST6, YIR044C, YJL218W, YJL213W, ACO2, TPK1, YJL163C, FMP33, MRS3, ALB1, YJL107C, MPS3, MRX12, BFA1, CPA2, PXP2,
EFM3, PTK1, HYM1, FAT3, YKL107W, FBA1, PHD1, AIM26, MAE1, RAM2, GAP1, YCT1, THI73, SMF3, NFG1, RAX2, SUL2, AHP1, YLR152C, TFS1, ECI1, SFP1, MSC1, ATR1, RAD10,
PRM6, TRM9, VRL1, CSM3, SNO1, SNZ1, ILV2, SIP5, LDO45, DNF3, ALD3, SIP18, ICY1, FSH2, ORA1, GAD1, YMR265C, URA10, ABZ2, DIA1, SNO4, SNZ2, STB1, ERG24, MET2,
GOR1, ALP1, YNL234W, SPS18, CHS1, MLS1, LAP2, NCE103, SSN8, ATG3, LRO1, AGA1, LYS9, BIO5, YNR061C, YNR064C, YNR066C, BDS1, IMA2, HPF1, YOL153C, GRE2, ARG8, RRI2, SPO21,
PHM7, ATG34, RTG1, ARG1, DDR2, CIN5, DFG16, NRT1, CPA1, FAA1, PUT4, ALD4, YOR385W, FDH1, YOR389W, HSP33, ERR2, YPL278C, YPL277C, DIP5, ATG41, GUP2, MF(ALPHA)1, ISU1, GLR1,
ULP1, YPR127W, ANT1, TDA6, YPR172W, CLN3, CDC19, SWH1, YAR066W, APN2, GIP1, ECM2, ARG3, BNA3, YPL276W, YLR035C-A

Microarray analysis - wt vs TF overexpression (indirect evidence; Chua 2006, PMID 16880382). Condition: Cells grown in selective medium supplemented with 2% raffinose before induction with 2% galactose for 3 h. Genes negatively regulated (210):
TIM12, CBP6, SSE2, GPX2, MIC12, MRPL37, MRPL27, CHA1, POF1, MAK31, MATALPHA2, THR4, IMG2, HMRA2, HMRA1, HXT15, HO, CDC13, TIM22, NOP6, YDL211C, ASF2, CDC36, BPL1, YDL124W,
SRP14, MRK1, RPL31A, MRP10, MCD1, GCV1, MIX14, MRPL1, RUB1, YDR239C, NSE3, TIM11, HXT7, HXT6, HXT3, MRP1, SEM1, ESF1, MRP20, ARO80, GPI17, MZM1, SDH7, CHO1, RSM18,
MET6, BUR6, GNA1, MIC19, ECO1, HXK1, RMR1, BOL2, RPS26A, RPS25A, MRPL25, ASK10, YHB1, KEL2, RPS27B, YHR033W, NOP10, MSR1, HXT4, HXT1, LSM12, RPL42B, MRPL6, SPO16, AIM20,
FMC1, VHR1, MMF1, EMC5, SNL1, TIR3, URM1, INA22, HXT9, RPL39, GON7, PFD1, INO1, RPB4, RPS21B, NCA3, PAM16, MEF2, RNR2, CYC1, RPL43B, TIM8, MIA40, MRPL38, MRP49,
ELF1, RPS27A, MRPL31, CMC1, SRP21, CWP2, YKL070W, YKL063C, MDM35, MEH1, RPS21A, MMP1, COX17, COX12, ERG3, GAL2, SAM1, RPL37A, SKG3, MSS51, FRE1, LCB5, YPT6, RED1, SPH1,
RPS25B, SMC6, RPL31B, LSM3, YLR460C, YML083C, ATP18, MRPL39, AIM34, PLB2, HXT2, HOF1, SDD2, MED11, ASI1, STO1, YIM1, MRPS8, MRPS17, GCV2, CLN1, COX7, ATX1, SUI1, PPN2,
IBD2, RPL42A, LSM7, MFA2, MPF1, NAM9, YNL134C, POL1, PBI2, SPO1, MRP7, MRPL50, RSM19, HXT17, HXT11, FRE7, YOL131W, ATP19, COQ10, TOM6, PET123, RPS30B, IES4, SLK19, RPB10,
CDC31, RBL2, YOR268C, SFG1, SNC2, RPS12, ATP15, CLN2, RPL36B, CBP3, MRPL40, MRX4, BEM4, PRM4, ODC1, SPC29, EEB1, YPL071C, CSR2, TOM5, GPH1, BDH1, BOL3, GCV3, BNA4,
CMC2, IAI11, YBL044W, YBL028C, LSM2, ACH1, TCM62, TEC1, MRPL8, GIP2

Microarray analysis - wt vs TF mutant (indirect evidence; Chua 2006, PMID 16880382). Condition: Cells grown in synthetic medium supplemented with 2% dextrose. Genes negatively regulated (189):
EXO84, TKL2, TPS1, MEC1, YBR287W, CHA1, SRD1, HBT1, COP1, YDL124W, NTH1, GCV1, CPP3, FMP16, TPS2, SED1, HSP42, ADR1, YDR222W, SSD1, GIC2, HKR1, TSA2, APA2, HSP31,
SIT1, GLY1, TIR1, PHM8, PIC2, MET6, KAP123, YCK3, PMD1, SPI1, HSP12, IGD1, HXK1, FZF1, ZIP2, CLG1, MDS3, MPT5, GPG1, OLE1, OCH1, LEU1, PMA1, MSB2, GSC2,
NQM1, FMP48, ADE6, CTT1, CLD1, ECL1, SOL4, RIE1, SCW4, SOD2, YHR033W, PCL5, RTC3, HXT5, GRE3, SPL2, KOG1, ERG9, SKN7, YHR213W, GUT2, OM45, PRM5, RPR2, MGA2,
LYS1, LAA1, SWE1, FMP33, HSP150, INO1, GCD14, UTP10, YJL107C, YJR096W, CPA2, ATP2, FAS1, CWP2, MSN4, PLN1, BAS1, VPS13, HSP104, SSA2, NFG1, YLR159W, TFS1, FRE1, ECM22,
SYM1, YLR297W, FKS1, IKI3, VIP1, MSC1, PHO84, NDI1, TSL1, TDA9, CYB2, GLO1, MVP1, CLU1, MSN2, SEC14, SNZ1, PGM2, SPG4, ALD3, DDR48, PAI3, SIP18, GCV2, GAD1,
HOR7, NIP1, STB1, MCK1, TOS6, YTP1, PSY2, YNL195C, YNL194C, YGP1, KRE33, POR1, COX5A, PUB1, PBI2, PUL4, HXT17, YOL153C, GRE2, ARG8, PFK27, IZH4, PHM7, ARG1, DDR2,
TIR2, YOR012W, GCY1, DCS2, PAC1, YPK9, MUM3, YOR302W, CPA1, YOR338W, RPA190, TYE7, GDS1, PDE2, ALD4, FAS2, SVS1, CDC60, PEP4, NOG1, PDR12, SUR1, IRC15, RPA135, ATG11,
RGC1, TPO3, KRE6, GPH1, PIN4, COR1, ATP3, YRO2, HSP26, ARG3, ALY2, SCP160, PRY1, YLR035C-A

Microarray analysis - WT vs TF Deletion (indirect evidence; Reimand 2010, PMID 20385592). Strain BY4741; S288C; R1158. Condition: Standard YPD conditions Dataset ewxtracted from The Longhorn Array Database (LAD). Transcription factor gene deletion. Genes negatively regulated (945):
SEO1, YAL066W, RXT2, SIF2, VID24, YBR116C, TKL2, TPS1, AGP2, ATG42, ARA1, SSE2, EHT1, FZO1, YBR209W, SDS24, OM14, YBR232C, VVS1, SPO23, MTC4, HSM3, SAF1, HAB1, VBA3,
HMLALPHA1, MRC1, SPS22, YCL042W, GLK1, GRX1, BIK1, AGP1, YCL001W-A, CIT2, ADY2, POL4, YCR022C, NPP1, BUD5, MATALPHA1, TAF2, CTR86, TVS1, TRX3, HMRA2, YCR097W-A, ADH7, HBT1, FMP45,
YDL221W, YDL218W, GDH2, YDL186W, YDL177C, GLT1, YDL162C, ENT1, STE7, STF1, YDL124W, TMA17, NDE2, BRE1, YDL071C, CBS1, YDL068W, PEX19, MCH1, MTF2, PRP9, MRX9, RTK1, YDL023C, GPD1,
GPM2, YDL011C, MCD1, RMD1, NTH1, YDR010C, MLG1, SES1, CPP3, ENA2, RTR2, OCA6, FMP16, TPS2, AFR1, YDR095C, SPO71, INO2, YDR124W, ECM18, MRX16, EKI1, CWC15, SEC1, SDH4,
CSN9, PLP1, VPS64, YDR248C, YDR250C, CHL4, RMD5, YAP6, MTH1, HDA2, PFU1, SRB7, SUM1, SWR1, ATP22, GGA1, TFC6, YPR1, XRS2, RGA2, CIN10, SHE9, SYF1, RAD30, YDR426C,
DOT1, ECM11, UTP6, TSA2, TOM1, TFB3, PKH3, VPS72, PKH1, VPS3, ITR1, GIN4, API2, YDR526C, APA2, YEL075C, YEL073C, PRB1, IES6, YEF1, YEL014C, UBC8, GLC3, MIT1, PRP22,
YAT2, CHO1, EDC2, PHM8, KRE29, HVG1, CAJ1, JHD1, PET117, GPP2, RGI1, YER079W, AIM9, AIM10, AST2, NUP157, GLE2, SLX8, YER137C, DDI1, SCC4, SPI1, RAD4, CHD1, RAD3,
DMC1, YER187W, YER188W, AQY3, ZNF1, LAM5, YFL040W, AGX1, CAK1, YFL019C, HSP12, BLM10, DCV1, CMK1, AIP5, IGD1, FAB1, QCR6, SAP155, IRC6, YFR057W, RTF1, TAD1, KAP114, MTO1,
SEC15, YGL230C, YGL214W, VAM7, POX1, GCN1, YGL188C, STR3, MND1, YGL182C, GTS1, ATG1, YGL159W, RCK1, AMS1, LYS5, YGL140C, YGL138C, GPG1, VPS73, YGL088W, YGL074C, MRH4, PYC1, PKP2,
RIM8, CGR1, ALK1, JAC1, PDR1, LEU1, PMC1, PRP18, STF2, UGA1, MSP1, GSC2, MTE1, SCM4, YGR051C, FMP48, SPR3, GID10, ROM1, UPF3, NNF2, VMA21, CLD1, MEP1, CBF2,
GPC1, RSR1, RTS3, PSD2, UBR1, TFG1, CRH1, XKS1, YGR201C, PCT1, RTA1, PHB2, YGR237C, YGR242W, MPC3, LSC2, SOL4, RIE1, RAD2, YGR272C, YGR273C, TAF1, UPA1, YGR291C, VMR1,
AIM17, DUR3, QCR10, SOD2, YSC84, ECM12, MYO1, YHR033W, MED6, LAM4, RTC3, RPF1, HXT5, PAL2, GRE3, UBA4, YHR112C, YHR138C, SPS100, YHR140W, YHR180W, CRG1, YHR213W, SMU2, POT1,
GUT2, ESL1, ATG32, TAO3, COX5B, PFK26, XBP1, YIL100W, SGA1, PRK1, RCI37, SNP1, YIL055C, PKP1, PRM2, EMA17, VID28, DOT5, NAS2, YIL001W, MPH1, YAP5, FLO11, VTH2, YJL182C,
YJL175W, QCR8, TPK1, INO1, YJL150W, IRC9, NCA3, GSM1, PET130, YJL022W, YJL017W, CYR1, MPP10, MHO1, CAL4, TMA22, YJR020W, REC107, BNA1, RAD26, HUL4, MLO127, CBF1, OPI3, BNA2,
ACF4, BIR1, GRR1, FIP1, SFC1, AIM25, IML1, THI11, YJR157W, MPH3, FRE2, SRY1, CBT1, EAP1, YKL202W, YKL177W, NNK1, MRPL38, TPK3, YKL162C, NNR2, MCR1, SDH1, MRP8, SSH4,
YKL123W, SLD2, YKL107W, APE1, MBR1, YKL091C, RRP14, LPX2, GPX1, PAN3, OSH6, ECM9, FOX2, FPT1, YKR012C, PRY2, RQT4, YKR033C, GAP1, PLN1, FMP46, TRK2, GPT2, MET1, SIS2,
ECM4, VPS501, UBP11, BAS1, SIR1, FLO10, AYT1, UBI4, PRP19, IRC19, YLL020C, KNS1, RLP24, LOT6, PSR2, YLR031W, RSC58, STU2, FCF2, FYV7, XYL2, EMP46, SRL2, RAX2, SMC4,
XDJ1, IOC2, HRT3, APC9, AVL9, CFT2, CLF1, YLR123C, YLR125W, ACE2, USB1, CKI1, RRN5, PUT1, PEP3, GID11, YLR161W, MAS1, SHH4, SEC10, UPS2, YLR169W, TAG1, IDP2, RFX1,
TFS1, YLR184W, HMX1, ATG38, CRR1, COA4, MSC3, CCC1, IFH1, YLR225C, BNA5, EST1, LIP2, VPS34, IRC20, SYM1, YLR252W, NDL1, GSY2, LCB5, VPS63, YPT6, NEJ1, BOP2, DCS1,
CMG1, SMD2, YLR280C, RSO55, PUT7, ECI1, YLR287C, MEC3, YHC1, ECM38, YLR302C, UBC12, CDA2, IMH1, CDC25, YLR311C, ATG39, SPH1, EST2, TMA10, YLR345W, ATG33, STE11, YLR366W, SSQ1,
REH1, CST9, ATG17, SEN1, RIF2, YLR456W, YML131W, MSC1, YML122C, NDI1, NGL3, TSL1, TAF13, YML090W, AIM33, WAR1, COG8, DAK1, PIF1, CMP2, CYB2, AIM32, RRN11, VPS71, GLO1,
YML003W, CDC5, MVP1, YMR007W, PLB1, SPO20, STB4, MAC1, MSS1, TAP42, RCH1, YET2, ARA2, FAR3, YMR052C-A, STB2, AAC1, SOV1, PDS5, CTF18, YMR090W, CTF13, SNO1, SNZ1, MTG1,
ATP25, PGM2, YKU80, SPG4, EUC1, SHH3, EPO1, REC114, YMR141C, NUP53, CVM1, MME1, ALD3, ALD2, HOT1, YMR172C-A, DDR48, YMR173W-A, SIP18, ECM5, FPY1, MRPS17, SGS1, SPG5, MRPL24,
ICY1, YMR196W, VTI1, RAD14, YMR206W, HFA1, CEF1, MRE11, ORA1, TAF7, FUS2, TRI1, RNT1, CUS1, YMR245W, RKR1, GAD1, HOR7, YMR254C, GFD1, PET111, ROY1, TPS3, SAP30, TMA23,
RRN9, URA10, PRM15, ATR2, AEP2, YKU70, DSS1, HSH155, ABZ2, PRC1, DYN3, YME2, UBP15, YMR306C-A, TGL3, YMR315W, YMR320W, SNZ2, THI12, FIG4, LEM3, YNL319W, BXI1, CLA4, CUS2,
YNL285W, GOR1, TOF1, LTO1, ATG2, POP1, IES2, YNL208W, YNL203C, NNR1, GCR2, YNL195C, NPR1, RHO5, MDG1, BNI5, YNL165W, IBD2, YGP1, CUZ1, RPC31, ALF1, YNL140C, THO2, EAF7,
YNL134C, TEP1, FAR11, MRP35, YNL115C, NOP15, MET4, YNL092W, TOP2, END3, SAL1, PMS1, MTQ1, ARP5, MSG5, SNI445, PBI2, YNL013C, YNL011C, IDP3, HRB1, CIT1, ATO2, ATP23, SNF12,
MPP6, YNR025C, SSK2, MSO1, LYS9, BIO5, BIO3, PUL4, YNR064C, YNR071C, YOL166C, YOL160W, FRE7, GRE2, YOL150C, SPT20, YOL131W, RRI2, MSN1, INO4, PKH2, HAL9, ATG19, SDH5, NBA1,
NUF2, GPM3, DDR2, RRT8, LDS2, PEX15, SMC5, YOL024W, IFM1, TLG2, ESC8, MDM12, DNL4, TSR3, YOR008C-A, PET127, YOR019W, YOR024W, BUB3, STI1, CIN5, HMS1, EXO1, YOR041C, CUE5,
YOR050C, ETT1, VHS3, SGT1, LPL1, YOR062C, YNG1, CYT1, SGO1, UFE1, SKI7, RTS2, DIA2, YOR082C, WHI5, VPS21, PTC5, CEX1, ADE2, ORT1, LSC1, MTR10, YRR1, YRM1, GAC1,
DCI1, IES4, ULS1, PEX27, LIP5, MGM1, AIM41, RUD3, ESA1, OSW1, YOR268C, HEM4, HUA2, RDL1, YOR289W, UAF30, BUD7, ISW2, SNU66, YOR314W, YOR318C, MIP1, KRE5, YOR338W, YOR343C,
REV1, PUT4, MEK1, SOG2, YOR364W, YOR366W, GPB1, ALD4, YOR376W, YOR379C, FRE3, HSP32, KAR9, PLC1, ACM1, KEL3, YPL261C, GYP5, IQG1, FAS2, USV1, GRE1, FMP40, YPL216W, PUS1,
SRP72, IPL1, YPL205C, TPK2, AFT2, DDC1, MF(ALPHA)1, UIP4, YPL185W, YPL182C, CTI6, NIP100, MRPL40, OYE3, DAP1, MRX4, SET6, MLH3, PET20, TGS1, KIP2, PEP4, ISU1, ODC1, RNY1,
MEI5, YPL114W, PEX25, GDE1, CQD1, DPC25, MSD1, YPL102C, PNG1, SEN54, YPL080C, YTA6, UBP16, MUK1, CWC27, ALD6, MFM1, LEE1, ARL3, VPS16, SSN3, YPL039W, YPL035C, SKS1, ECM23,
ULP1, CTF19, IRC15, MRPS16, TAF3, TFC8, LSP1, ULA1, YPR003C, HAL1, ICL2, RLF2, CCL1, CSR2, YPR039W, MSF1, YPR078C, TEF1, DIB1, ASA1, NVJ2, RPC40, RGC1, THI22, YPR123C,
YPR136C, LOA1, ASN1, YPR150W, URN1, GPH1, DPB2, HDA3, SMX3, GDB1, GDH3, BDH2, ACS1, YAL037W, FRT2, LDS1, YAL004W, TFC3, YAR060C, YAR069C, YAR070C, ECM21, YBL094C, BOI1, PET112,
NUP170, ATG8, UBP13, PRX1, YBL062W, YEL1, CMC2, RRT1, PSY4, MRPL16, YBL036C, STU1, RRN6, HIR1, UGA2, YBR013C, GAL10, SCO2, ETR1, GIP1, ZTA1, FMP23, REG2, YBR051W, YBR053C,
YRO2, MRX18, YBR064W, ECM2, ARG3, YJL070C, IRC8, UBX6, YJL043W, LOH1, MAD2, VPS53, YKR104W, YCL074W, YIL080W, LYS21, GIP2, YPL060C-A, YFL013W-A, YKR035C

Microarray analysis - WT vs TF Deletion (indirect evidence; Reimand 2010, PMID 20385592). Strain BY4741; S288C; R1158. Condition: Standard YPD conditions Dataset ewxtracted from The Longhorn Array Database (LAD). Transcription factor gene deletion. Genes positively regulated (1540):
YBR089W, PHO3, PHO5, YBR096W, FES1, YMC2, SND3, CMD1, TEF2, GRS1, PTC4, VMA2, OPY1, SHE3, CKS1, MAK5, SUP45, ADH5, MRPS9, APD1, CNS1, AMN1, CDC28, TOS1, YSY6,
ARL1, TYR1, SEC66, SWD3, RPS6B, MBA1, PCH2, GDT1, NTC20, RPS9B, RPL21A, RIM2, MED8, PGI1, MCM7, KTR3, YBR206W, ERV15, YBR220C, PDB1, AAG1, YBR242W, ALG7, GPX2, RRT2,
ENP1, HIS7, ARO4, MRPS5, DUT1, TRS20, POP4, MIC12, SHM1, TSC10, SLM6, MRPL37, CHK1, MRPL27, SSH1, APE3, APM3, SNF5, CTP1, CHA1, KRR1, PRD1, PEX34, KAR4, SPB1,
LRE1, APA1, EMC1, PDI1, SRO9, RRP7, HIS4, RNQ1, FUS1, ILV6, CDC10, RVS161, PGK1, YCR013C, RBP95, YCR018C-A, YCR023C, RIM1, RPS14A, ELO2, RRP43, YCR043C, PER1, IMG1, ARE1,
ACL1, THR4, PWP2, YIH1, BUD31, CPR4, RSA4, PAT1, AHC2, TUP1, YCR087C-A, CDC39, PAU3, OST4, BRE4, SSB1, YDL228C, SHS1, TRM8, NUS1, ARF1, RPL35A, VMA1, AIR2, SFA1,
COP1, CCT4, BPL1, ARF2, RPL35B, PPH21, RPL41B, RPP1B, YDL129W, VCX1, EXP1, YFH1, RRP42, POL3, GET3, RPN6, YDL096C, PMT1, YDL086W, SUB2, RPS16B, RPL13A, RPP1A, MDH3, RPL31A,
YET3, BDF2, SYO1, RPS29B, SLC1, LHP1, YDL050C, NPC2, NAT1, BSC1, ARP2, TSC13, NOP1, RPL4B, DAS2, YDR029W, MRH1, HEM12, TPI1, EMC10, RPS13, IPT1, RRP1, MSH6, GRX3,
BMH2, TVP15, TMS1, ALT2, VBA4, TRM1, SAC6, YDR133C, CCW22, SAN1, CTH1, GIR2, YDR157W, HOM2, ACL4, TAF10, CDC37, HMO1, CDC1, YDR187C, CCT6, RVB1, MSS116, MSC2, YDR209C,
CPP2, TCP1, HTB1, HTA1, ADK1, RTN1, LYS4, SEC26, MNN10, EXG2, HEL2, PMP3, RNH202, RRP45, PHM6, MRX10, DPP1, RTT103, SRP101, DPL1, ATP5, BFR2, PRO1, TFB1, SSF2,
YFT2, ASP1, MRPL35, YDR327W, SKP1, GPI8, FCF1, YDR341C, HXT3, SVF1, MRP1, YPS7, TRR1, TRP4, DXO1, VPS74, FRQ1, LSM6, ARO10, RPP2B, EFT2, RPT3, NCB2, HPT1, RPB7,
ADE8, STE14, RRP17, RPL12B, HKR1, RPN9, TIF35, YDR433W, GPI17, RPS18A, GUK1, NHX1, HEH2, MFA1, RMT2, RPL27B, PHO8, RPL37B, YRF1-1, SIT1, PCM1, RPL12A, AFG1, VMA8, RML2,
TCA17, GTA1, GDA1, UTR4, RAD23, HYP2, SPF1, BUD16, VMA3, SNU13, PMP2, EDC3, VAC8, GCN4, MNN1, PMI40, NUG1, NTF2, YER010C, PRO3, GCD11, YPT31, ARB1, MXR1, SAH1,
TPA1, HOM3, HIS1, FCY2, RPL34A, HMF1, PCL6, FCY21, THO1, VHR2, RNR1, ALD5, GET2, ILV1, TRP2, PRS2, UBC6, RPS8B, KAP123, RPL23B, SHO1, YER119C-A, SCS2, DSE1, NSA2,
LCP5, RPS26B, GDI1, YER138W-A, EMP65, UBP5, FTR1, LSM5, SPT15, YER152C, OXA1, MYG1, COG3, PAB1, YRF1-2, YFL068W, COS4, SWP82, EMP47, SEC53, ACT1, YPT1, TUB2, RPL22B, HAC1,
CAF16, STE2, BST1, FRS2, SMX2, WWM1, VTC2, NIC96, RPN11, SAD1, YFR006W, GCN20, YFR018C, LSB3, HIS2, CDC14, RPL2A, RRT5, RPL29, OSW7, DUG1, PRE4, RPN12, YFR056C, IRC7,
ZRT1, HXK2, GUS1, ANK1, YGL239C, CSE1, ADE57, TAN1, EMC4, VRG4, SDT1, NCS6, YGL204C, EMP24, YIP4, YGL193C, RPS26A, BUD13, XRN1, ROK1, SUA5, RPL9A, SEC27, RPL1B, RPS2,
PRP43, YGL114W, TAF6, NSA1, CUE3, MLC1, ARC1, RPL28, YGL102C, SRM1, PAN2, MAD1, SCY1, MIY3, KXD1, DBP3, RPB9, RAD6, ERV14, TYW3, TIF4632, RPT6, YGL042C, YGL041C, HEM2,
YGL039W, AGA2, RPL24A, RPL30, SCW11, CWH41, TRP5, STT3, GET1, CKB1, KAP122, PUF4, ERG4, SCL1, PMA1, ERP6, ERG26, EFM5, PEX31, TFG2, SEC9, YGR011W, MCY1, VMA7, THG1,
YGR026W, RPS25A, POP6, TIM21, RPL26B, ACB1, ORM1, YGR054W, ERG25, ADE6, SPT4, VHT1, PRP38, PAC10, YGR079W, RPL11B, PDC6, UTP22, PRP31, DBF2, VAS1, RRP46, TPC1, PCP1, NOP7,
VOA1, YGR114C, YGR117C, RPS23A, NUP57, COG2, YGR122W, PPT1, ASN2, VSB1, UTP8, PHB1, PRE9, LSB1, ENP2, NAT2, RPL24B, CYS4, PTI1, MTR3, NSR1, YGR160W, TIF4631, GTR2, YIP1,
RBG2, ERG1, YGR176W, ATF2, PBP1, RNR4, TIM13, TYS1, HGH1, HIP1, TDH3, PDX1, SKI6, PMT6, ADE3, YGR210C, ZPR1, RPS0A, RSM27, GPI1, MRPL9, TOS2, YHB1, MIC26, PFK1,
NOP19, PUP2, ENO1, YGR259C, TNA1, APL6, MES1, YGR265W, FOL2, RTT102, RNH70, CAB4, SCW4, PXR1, BGL2, ERV29, ZUO1, PAU12, COS6, YHL050C, YHL049C, EFM1, SBP1, RPL8A, GOS1,
OCA5, YHL017W, RPS20, YLF2, OTU2, PRS3, YHL005C, MRP4, LAG1, RPL14B, TIM10, ERG11, RPL27A, ARD1, YSC83, DED81, YHR020W, THR1, RPN1, YHI9, RRM3, DDE1, INM1, YHK8, CUP1-1,
YHR054C, CUP1-2, VMA22, GIC1, RPP1, PAN5, SSZ1, DYS1, RRP4, TRM5, NOP10, QNS1, PTC7, YHR078W, LRP1, SAM35, GAR1, GEP4, BZZ1, DMA1, TOM71, ORC6, SET1, LSM12, EPT1,
YHS7, FUR1, YHR131C, IGO2, NSG1, RPL42B, CHS7, DSE2, RPC10, DCD1, CRP1, MRPL6, IMP3, SKG6, MTC6, SPO12, MPC2, SOL3, DBP8, NMD3, ENO2, CTR2, OYE2, SVP26, GND1,
GPI16, ERG9, LNP1, EGD2, UTP9, RIX1, RPN10, PPX1, RPS4B, MNL1, SET5, BAT1, FLO5, YHR214W, YHR214W-A, PHO12, IMD2, YHR217C, YHR219W, YIL177C, PAU14, SOA1, NIT1, SUC2, AIM20,
COA1, UBP7, RRD1, MCM10, RPL40A, SLN1, PAN6, SSL2, CCT2, AXL2, FLX1, RPL16A, ASG1, MET18, RRT14, AYR1, SIM1, QDR2, RPI1, RHO3, PRM5, HIS5, HPM1, SEC24, MOB1,
DPH1, BMT5, LYS12, UTP25, ICE2, AVT7, KTR7, SDS3, CAB2, THS1, SEC28, RPN2, SER33, RPS24B, YIL067C, YIL060W, GPP1, RPL34B, MMF1, PCL7, DFG10, SYG1, AGE2, CBR1, APQ12,
TED1, CST6, CKA1, EMC5, YKE4, TIM44, HIS6, FAF1, RPL2B, SNL1, BAR1, TIR3, FAA3, EPS1, SGN1, PRI1, STS1, SQT1, SEC11, YVH1, YIR044C, OPT1, NUC1, ACO2, PHO90,
ELO1, YJL193W, SOP4, RPS14B, RPS22A, BUD19, GON7, MNN11, ATG27, RPL17B, ERG20, HSP150, CIS3, VPS35, RPA34, SFH5, TIM17, RPB4, TIF2, RPS21B, LCB3, GCD14, MTC1, ALB1, RPE1,
YJL118W, PHO86, CCT7, PAM16, GSH1, PHS1, CCT3, VTC4, RPC17, YJL009W, CCT8, CTK2, SYS1, COX16, OST1, PRE3, AVT1, SUI2, TDH2, YJR015W, ILV3, ESS1, RBH2, URB2, SSC1,
TAH11, ANB1, KCH1, RPA12, CCT5, HAM1, LIA1, YJR071W, CDC11, YJR087W, RPL43B, PXP2, NNF1, RSM7, STE24, ILM1, RPS5, YJR124C, VPS70, EFM3, MNS1, NMD5, XPT1, TIM8, HOM6,
PMT4, MGM101, RPS4A, HMS2, BAT2, YKL222C, URA1, YRA2, UBA1, EMC3, ADD66, ACP1, DPH2, MTR2, PRS1, RPL17A, LST4, ZRT3, SNU114, EBP2, PIR1, APE2, RPS27A, SRP102, YKL153W,
GPM1, DBR1, AVT3, RPT1, RPC25, LTV1, TGL1, MRPL31, SHE2, PMU1, PGM1, RRN3, OAC1, VPH2, SBA1, PRR1, KTI12, AAT1, GFA1, YPF1, CWP2, YJU2, BUD2, CYT2, HOT13,
TEF4, VMA5, DHR2, PSG1, MUD2, LHS1, OSI1, YKL069W, NUP100, FBA1, TOA2, TMA19, MDM35, DCW1, PHD1, YKL033W-A, IXR1, YKL030W, MAE1, TFA1, TCD2, URA6, MAK11, RAM2, SWD2,
ARC19, MRT4, LAC1, RPL14A, AUR1, MRP17, MIC60, YKR018C, DBP7, RPC37, GCN3, UIP5, YKR045C, YKR047W, NAP1, TRM2, RPS21A, TIF1, LAS1, PAM17, MTD1, RPF2, TVP38, TGL4, SRP40,
PTR2, RPL40B, PCK1, SKG1, YLL066C, MMP1, COF1, RPL8B, YLL037W, SSA2, COX19, DPS1, EMC6, SOF1, PSR1, DRS1, NOC3, AAT2, RPL15A, SMF3, AFB1, YLR041W, TRX1, PDC1, RPS0B,
SPT8, ERG3, SHM2, REX2, FRS1, RPL22A, BUD28, PER33, SND2, RFU1, RPL10, YLR076C, EMP70, GAA1, ALT1, ERG27, CCW12, DIP2, ZRT2, PDC5, STM1, ACS2, ASP3-1, ASP3-2, ASP3-3,
ASP3-4, RPS31, DPH5, CBF5, YLR179C, SAM1, TOS4, RPL37A, EMG1, MDL1, HCR1, PWP1, NOP56, SEC13, TUB4, UTP13, CDC42, YLR230W, THI7, ARV1, GPN3, MAP1, YEF3, HSP60, TMA7,
RPS28B, SEC22, YSH1, NNT1, CTS1, RPS30A, GCD7, GSP1, EXG1, HRI1, ACO1, RPL38, NMA1, JIP3, MID2, RPS25B, YLR339C, RPP0, FKS1, GAS2, RPL26A, KAP95, DIC1, YLR349W, ORM2,
NIT3, TAL1, ILV5, RSC2, YLR358C, ADE13, RPS22B, ELO3, VID22, SEC61, YLR379W, CSR1, RPS29A, STE23, CCW14, SKI2, SEI1, DUS4, RPL31B, UTP21, INA1, URA4, RPN13, CRN1, IMD3,
CNA1, DIF1, RPS1A, ECM7, VMA6, RPL6B, FPR4, SST2, GAB1, YLR462W, YLR463C, YLR464W, YLR465C, YRF1-4, YML133C, RSC9, ERG13, PGA3, TUB3, PHO84, NAB6, ATR1, VAN1, DAT1, BUL2,
COQ5, URA5, GIM5, PRE8, ALO1, TUB1, YML082W, CPR3, HMG1, FPR3, RPL6A, ERV41, RPS1B, SML1, IMD4, SUR7, GSF2, YMD8, CGI121, NDC1, TSA1, RPS18B, RPS17A, APT1, UNG1,
OST6, YML018C, PPZ1, TAF11, TRM9, ERV25, ERG6, YPT7, PLB2, ADI1, ANY1, HXT2, SEC59, MRPL3, CCS1, MCM1, ERB1, FET3, RNA14, TVP18, SEC14, NAM7, ADH3, NPL6, UTP15,
YMR099C, ILV2, ASC1, ADE17, RPL15B, PKR1, DLT1, POM152, DPI35, RRB1, RPL13B, NDE1, TIF34, SWP1, HSC82, RPL36A, ERG2, TOM40, PFK2, YMR209C, GAS3, GUA1, FMP42, FSH2, RNA1,
YHM2, RPL20A, ZRC1, FAA4, RSN1, DSK2, GOT1, LCB1, ADE4, ADH2, SCW10, GAS1, NIP1, ELP6, PRE5, ADH6, YMR321C, COS1, PEX6, EGT2, PFA3, EMW1, RFA2, MCK1, MRPS18,
RPS19B, RPL18B, TOS6, CAF40, MRPL10, WSC2, HCH1, LYP1, YIF1, GIS2, RPA49, CRS1, VPS75, SUI1, NAR1, YNL235C, ADE12, SSB2, YNL190W, PBR1, RPS3, TDA7, RIA1, RPL42A, YNL146W,
TOM22, NCS2, DBP2, YNL109W, YNL108C, LEU4, AVT4, RPS7B, MKT1, EOS1, MKS1, RPL16B, FKH2, RPL9B, SUN4, YDJ1, YNL058C, YNL057W, YIP3, YNL043C, HHT2, HHF2, RCM1, PYP1, PHO91,
SMM1, TIM23, YNR021W, MRPL50, CPR8, MRPS12, DBP6, COQ2, YNR042W, MVD1, AGA1, TRM112, HOL1, FRE4, YNR061C, DSE4, ENB1, RIB4, RRP40, CDC33, BSC6, RPL25, TRM13, TRM11, HRP1,
RPS19A, RPL18A, MDY2, ZEO1, WSC3, NDJ1, ITR2, WRS1, YPQ1, ADH1, BRX1, MDM20, MET22, PRS5, YOL057W, SPE2, NOP12, RPS15, RPP2A, PRE6, GAS5, TSR4, DIS3, TAT2, YOL014W,
HTZ1, RCL1, CSI2, RPB11, PFA4, IZH2, ALG6, SGT2, TOM6, STD1, NOB1, CKA2, RPL3, ALG8, BUD21, ATX2, OST3, RKI1, RPS30B, MCA1, BFR1, YOR199W, HIS3, YOR203W, DED1,
NPT1, RPB10, RPB8, YOR225W, ISU2, MKK1, RPL33B, ABP140, SSP2, PUS7, ENV9, SRL1, YOR248W, TUM1, NAT5, SEC63, RPT4, GCD1, RBL2, VPH1, FSF1, YTM1, CAF20, YOR277C, YOR283W,
RDL2, RPS10A, YOR309C, NOP58, RPL20B, GNT1, PMT3, PRO2, YOR331C, ALA1, YOR342C, PRT1, RPS12, GDH1, ATF1, YOR385W, YRF1-7, ERR2, FEX2, SAM3, SAM4, DIM1, YPL264C, YAH1, YPL251W,
RPL36B, RBD2, YPL245W, HUT1, HSP82, YAR1, YPL238C, SUI3, RVB2, VMA11, SSO1, NEW1, RPL1A, SAR1, NIP7, RKM1, TYW1, RPL7B, YPL197C, MRN1, RTC6, SPT14, COX10, ATG5, PPT2,
KES1, RPL33A, YPL142C, UME1, RPL5, TBF1, IDI1, YPL113C, SSE1, MGR2, SEC62, NOG1, SSU1, RPS6A, RPS9A, RPL21B, GPI2, MNN9, DIG1, CAM1, EGD1, PMA2, TRM44, ERG10, MET12,
VTC3, SWI1, RET3, AIM45, SUT2, RPA135, CMR3, TIF6, DSS4, MCM4, ATP20, YOP1, HTS1, GLN1, VMA13, TIF5, RPL43A, YPR044C, YPR050C, MAK3, NHP6A, YPR053C, YMC1, YPR059C, ARO7,
FCY1, YPR063C, SPE3, TKL1, ISR1, BDH1, ECM1, GCV3, PTA1, ERV46, CDC19, RBG1, POP5, MAK16, TPD3, CYS3, SPO7, EFB1, NUP60, SWD1, SEN34, ADE1, KIN3, KTD1, PRM9,
MST28, YAR064W, YAR068W, PHO11, YAR075W, YBL111C, YBL107W-A, SFT2, RPL32, MAP2, MRP21, RPL23A, YBL083C, ALG3, YBL081W, YBL077W, ILS1, RPS8A, PRS4, IAI11, SHP1, PTC3, YBL055C, PIN4, FUI1,
PRE7, ERD2, HEK2, RPL19B, LSM2, RRN10, NCL1, RFT1, SCT1, HTA2, HTB2, NTH2, RER2, COQ1, GPI18, RCR1, HHF1, HHT1, IPP1, MNN2, YPK3, RPL4A, HMT1, CSG2, CHS2,
RPS11B, ORC2, TRM7, TIP1, BAP2, TAT1, ALG14, PFF1, YBR075W, ECM33, UBC4, RPL19A, AAC3, RFC5, TRL1, YJL086C, SCP160, PRY3, ICS3, APQ13, PSF2, UTP18, MRPL8, LAS21, GYP6,
NSP1, KAR2, HCA4, YBR219C, YDR098C-A, YDR170W-A, YDR210C-C, YDR210W-A, CSH1, YDR316W-A, YER137C-A, YGR038C-A, YGR038C-B, YAR010C, YGR161C-C, YJR027W, YJR028W, YJR026W, YLR227W-A, YLR256W-A, YLR410W-A, YNL284C-A, YNL054W-A, YOL103W-B, YOR192C-A,
YOR343W-A, YBR012W-A, YBL101W-A, AAP1, YCL020W, YFL002W-B, YGR161W-A, YHR214C-B, YJR029W, YML045W-A, YMR050C, YMR051C, YAL069W, YER087C-A, YIL082W
